Organism: Rattus norvegicus
Source: PhosphoSitePlus regulatory sites

Modified sites with a known effect (1):
- T14 phosphorylation: QLKAKQLtQDDDTDE | function: molecular association, regulation; protein conformation | process: exocytosis, inhibited | protein binding: STXBP2 (disrupted) | note: degranulation decreased | PMID 26936588

Protein: Stx3 (syntaxin 3)
Protein type: Cell adhesion; Membrane protein, integral; Vesicle
UniProt: Q08849
